MNXR172428: reaction in the MetaNetX namespace

Reaction: 5alpha-Pregnane-3beta-ol-20-one (MNXM1099902) + NADH (MNXM10) = 3alpha-hydroxy-5alpha-pregnan-20-one (MNXM734600) + NAD(+) (MNXM8)
Not balanced or not checked.
Compounds:
- 5alpha-Pregnane-3beta-ol-20-one (MNXM1099902; sabiorkM:30445)
- NADH (MNXM10; chebi:57945), C21H27N7O14P2, charge -2, SMILES NC(=O)C1=CN([C@@H]2O[C@H](COP(=O)([O-])OP(=O)([O-])OC[C@H]3O[C@@H](N4C=NC5=C4N=CN=C5N)[C@H](O)[C@@H]3O)[C@@H](O)[C@H]2O)C=CC1
- 3alpha-hydroxy-5alpha-pregnan-20-one (MNXM734600; chebi:50169), C21H34O2, charge 0, SMILES CC(=O)[C@H]1CC[C@H]2[C@@H]3CC[C@H]4C[C@H](O)CC[C@]4(C)[C@H]3CC[C@]12C
- NAD(+) (MNXM8; chebi:57540), C21H26N7O14P2, charge -1, SMILES NC(=O)C1=CC=C[N+]([C@@H]2O[C@H](COP(=O)([O-])OP(=O)([O-])OC[C@H]3O[C@@H](N4C=NC5=C4N=CN=C5N)[C@H](O)[C@@H]3O)[C@@H](O)[C@H]2O)=C1
EC numbers: 1.1.1

The same reaction in each source database:
- SABIO-RK 14582: NAD+ + 3alpha-Hydroxy-5alpha-pregnan-20-one = NADH + H+ + 5alpha-Pregnane-3beta-ol-20-one
